Possible Homo sapiens genes, matched automatically to the figure's text: CHMP1A, GEM, ATM
Possible Mus musculus genes, matched automatically to the figure's text: Chmp1a, Gem, Atm

Caption: Schematic diagram showing the working hypothesis of Anacardic Acid. As shown in the diagram, AA inhibits pancreatic cancer growth by the increase of Chmp1A protein, which leads to phosphorylation of ATM, an indication of activation. Phospho- ATM then induces activation of p53 via phosphorylation of p53 (shown in short black arrows). 5- FU or GEM may utilize the similar signaling pathway as AA for its anticancer action, increasing Chmp1A protein to activation of ATM and p53 (shown in short red arrows). Subsequently, AA synergizes with 5-FU or GEM (indicated as double headed black arrows), and increases the activation of signaling pathway and cancer cell grwoth inhibition (shown as black and red arrows together). Black arrows indicate signaling activities for both sufficient and necessary action, and red for sufficient action only
Paper: Anacardic acid inhibits pancreatic cancer cell growth, and potentiates chemotherapeutic effect by Chmp1A - ATM - p53 signaling pathway. Maiyon Park, et al. BMC Complement Altern Med. 2018;18:71. PMC5819688, F6
Pathway figure: Anacardic acid and signaling pathways
